DDOST: innate immunity interactions
Curated in InnateDB. Organism: Homo sapiens.

ADRB2 interacts with DDOST (physical association). coimmunoprecipitation, epithelial cell, embryonic kidney cell line, PMID 23798571
Complex of 22 interactors (physical association). anti tag coimmunoprecipitation, epithelial cell, embryonic kidney cell line, PMID 21903422
Complex of 28 interactors (physical association). anti tag coimmunoprecipitation, epithelial cell, embryonic kidney cell line, PMID 21903422
SUZ12 interacts with DDOST (physical association). anti bait coimmunoprecipitation, epithelial cell, prostate gland, PMID 24457600; affinity chromatography technology, PMID 24457600